Curated chemical-gene interactions, Comparative Toxicogenomics Database
Organism: Mus musculus

The compound results in decreased activity of protein:
- Atp1a2 (PMID 16166162)

Interactions in context:
- ATP1A2 protein affects the susceptibility to the compound (PMID 15458945, 16166162)
- the compound binds to and results in decreased activity of ATP1A2 protein (PMID 18487447)
- the compound affects the reaction [Botulinum Toxins, Type A affects the expression of FBXO32 mRNA] (PMID 21139329)
- PARK7 affects the susceptibility to the compound (PMID 16624565)
- K201 compound inhibits the reaction [RYR2 mutant form results in increased susceptibility to the compound] (PMID 20080988)
- RYR2 mutant form results in increased susceptibility to the compound (PMID 20080988)
- the compound promotes the reaction [SLC22A12 protein results in increased uptake of p-Aminohippuric Acid] (PMID 15284287)
- SLC8A1 affects the susceptibility to the compound (PMID 16166162)
- [the compound co-treated with Botulinum Toxins, Type A] affects the expression of TRIM63 mRNA (PMID 21139329)

Effects on cell and tissue processes:
- the compound results in decreased cardiac muscle cell contraction, in Myocytes, Cardiac, Cells, Cultured (PMID 25479353)
- [the compound co-treated with Monensin] promotes the reaction [Dimethyl Sulfoxide results in increased cell differentiation], in Erythrocytes, Abnormal, Tumor Cells, Cultured (PMID 7054181)
- the compound promotes the reaction [INS protein results in increased establishment of protein localization to plasma membrane], in 3T3-L1 Cells (PMID 30591588)
- the compound promotes the reaction [[INS protein results in increased establishment of protein localization to plasma membrane] which affects the localization of SLC2A4 protein], in 3T3-L1 Cells (PMID 30591588)
- the compound inhibits the reaction [Adenosine results in increased glycogen catabolic process], in Cerebral Cortex (PMID 3018195)
- Filipin inhibits the reaction [the compound results in decreased glycolytic process], in Breast, Tumor Cells, Cultured (PMID 6219995)
- the compound results in decreased glycolytic process, in Breast, Tumor Cells, Cultured (PMID 6219995)
- the compound results in decreased heart contraction, in Embryo, Mammalian, Myocytes, Cardiac, Stem Cells, Cell Line (PMID 32446838)
- [the compound co-treated with Monensin] results in increased monoatomic ion transport, in Erythrocytes, Abnormal, Tumor Cells, Cultured (PMID 7054181)
- the compound results in increased monoatomic ion transport, in Erythrocytes, Abnormal, Tumor Cells, Cultured (PMID 7054181)
- the compound results in decreased negative regulation of P-type sodium:potassium-exchanging transporter activity, in Colon, Intestinal Mucosa (PMID 33872679)
- alpha-cyano-4-hydroxycinnamate inhibits the reaction [Lactic Acid inhibits the reaction [the compound results in decreased neural tissue regeneration]], in Sciatic Nerve (PMID 28700113)
- Lactic Acid inhibits the reaction [the compound results in decreased neural tissue regeneration], in Sciatic Nerve (PMID 28700113)
- the compound results in decreased neural tissue regeneration, in Sciatic Nerve (PMID 28700113)
- alpha-cyano-4-hydroxycinnamate inhibits the reaction [Lactic Acid inhibits the reaction [the compound results in decreased neuron projection development]], in Ganglia, Spinal, Neurons, Cells, Cultured (PMID 28700113)
- Lactic Acid inhibits the reaction [the compound results in decreased neuron projection development], in Ganglia, Spinal, Neurons, Cells, Cultured (PMID 28700113)
- the compound inhibits the reaction [EDN1 protein results in increased neuron projection development], in Ganglia, Spinal, Neurons, Cells, Cultured (PMID 28700113)
- the compound inhibits the reaction [EDN3 protein results in increased neuron projection development], in Ganglia, Spinal, Neurons, Cells, Cultured (PMID 28700113)
- the compound results in decreased neuron projection development, in Ganglia, Spinal, Neurons, Cells, Cultured (PMID 28700113)
- [the compound co-treated with Veratridine] results in increased positive regulation of cell death, in Neural Stem Cells, Cell Line, Tumor (PMID 25479353)
- the compound results in increased positive regulation of cell death, in Myocytes, Cardiac, Cells, Cultured (PMID 25479353)
- the compound results in increased positive regulation of cell death, in Neural Stem Cells, Cell Line, Tumor (PMID 25479353)
- Saxitoxin inhibits the reaction [[the compound co-treated with Veratridine] results in increased positive regulation of cell death], in Neural Stem Cells, Cell Line, Tumor (PMID 25479353)
- Tetrodotoxin inhibits the reaction [[the compound co-treated with Veratridine] results in increased positive regulation of cell death], in Neural Stem Cells, Cell Line, Tumor (PMID 25479353)
- the compound inhibits the reaction [Silver Compounds results in increased positive regulation of cytolysis], in Lung (PMID 32367270)
- the compound inhibits the reaction [Silver Nitrate results in increased positive regulation of cytolysis], in Lung (PMID 32367270)
- the compound inhibits the reaction [Silver Compounds results in increased positive regulation of mitochondrial membrane permeability], in Lung (PMID 32367270)
- the compound affects regulation of membrane potential, in Substantia Nigra, Neurons (PMID 16624565)
- the compound affects regulation of membrane potential, in Cerebellar Cortex, Neurons, Cells, Cultured (PMID 15209423)
- the compound promotes the reaction [Rotenone affects regulation of membrane potential], in T-Lymphocytes, Cells, Cultured (PMID 19442964)
- PARK7 protein affects the reaction [the compound affects regulation of membrane potential], in Substantia Nigra, Neurons (PMID 16624565)
- 3-(2-hydroxy-4-(1,1-dimethylheptyl)phenyl)-4-(3-hydroxypropyl)cyclohexanol affects the reaction [the compound promotes the reaction [Sodium results in increased sodium ion import across plasma membrane]], in Kidney Tubules, Cells (PMID 33087396)
- Bumetanide inhibits the reaction [the compound promotes the reaction [Sodium results in increased sodium ion import across plasma membrane]], in Kidney Tubules, Cells (PMID 33087396)
- the compound affects the reaction [3-(2-hydroxy-4-(1,1-dimethylheptyl)phenyl)-4-(3-hydroxypropyl)cyclohexanol promotes the reaction [Sodium results in increased sodium ion import across plasma membrane]], in Kidney Tubules, Cells (PMID 33087396)
- the compound promotes the reaction [Sodium results in increased sodium ion import across plasma membrane], in Kidney Tubules, Cells (PMID 33087396)

Compound: Ouabain (MeSH D010042)
